EC 5.1.1.9: arginine racemase (BRENDA)
Reaction: L-arginine = D-arginine
Class: Isomerases > Racemases and epimerases > Acting on amino acids and derivatives
Synonyms: arginine racemase, ArgR, Racemase, arginine
BRENDA pathways: alanine metabolism; glutamate and glutamine metabolism; lysine metabolism; ornithine metabolism; peptidoglycan biosynthesis
MetaCyc pathways: L-alanine degradation I; L-arginine degradation XIV (oxidative Stickland reaction); L-lysine degradation V; UDP-N-acetylmuramoyl-pentapeptide biosynthesis I (meso-diaminopimelate containing); UDP-N-acetylmuramoyl-pentapeptide biosynthesis II (lysine-containing); alanine racemization; anaerobic energy metabolism (invertebrates, cytosol); ansatrienin biosynthesis; staphyloferrin A biosynthesis
KEGG pathways: Biosynthesis of secondary metabolites; Lysine degradation

Protein:
- Pseudomonas graveolens, Pseudomonas aeruginosa, Pseudomonas taetrolens, Pseudomonas taetrolens NBRC 3460 [Adams 1972, Soda 1967, Yorifuji 1969, Soda 1976, Yorifuji 1971a, Yorifuji 1971b, Jann 1988, Li 2009, Matsui 2010]

Natural substrates and products:
- D-arginine => L-arginine (racemization of arginine is a two-step mechanism, intermediate is 2-keto-arginine, a first enzyme (DauA) catalyzes oxidative deamination of D-arginine into 2-ketoarginine and ammonia, and the second enzyme DauB is able to use 2-ketoarginine and ammonia as substrates and convert them into L-arginine in the presence of NADPH or NADH, DauA and DauB are coupled catabolic and anabolic dehydrogenases to perform D-to-L racemization of arginine, which serves as prerequisite of D-arginine utilization through L-arginine catabolic pathways); Pseudomonas aeruginosa [Li 2009]

Substrates and products:
- the enzyme catylzes transamination between L-Orn or D-Orn and pyruvate with the formation of racemic Ala and DELTA1-pyrroline-2-carboxylic acid. The rate of transamination is very low as compared to that of racemization; Pseudomonas graveolens [Yorifuji 1971b]
- D-alanine -> L-alanine (11% activity compared to D-arginine); Pseudomonas taetrolens, Pseudomonas taetrolens NBRC 3460 [Matsui 2010]
- D-arginine -> L-arginine (100% activity); Pseudomonas taetrolens, Pseudomonas taetrolens NBRC 3460 [Matsui 2010]
- D-lysine -> L-lysine (103% activity compared to D-arginine); Pseudomonas taetrolens [Matsui 2010]
- D-ornithine -> L-ornithine (42% activity compared to D-arginine); Pseudomonas taetrolens [Matsui 2010]
- L-2,3-Diaminopropionate -> D-2,3-Diaminopropionate; Pseudomonas graveolens [Yorifuji 1971a]
- L-2,4-Diaminobutyrate -> D-2,4-Diaminobutyrate; Pseudomonas graveolens [Yorifuji 1971a]
- L-alanine -> D-alanine (12% activity compared to L-arginine); Pseudomonas taetrolens, Pseudomonas taetrolens NBRC 3460 [Matsui 2010]
- L-Arg -> D-Arg; Pseudomonas graveolens, Pseudomonas aeruginosa [Soda 1967, Yorifuji 1969, Soda 1976, Yorifuji 1971a, Yorifuji 1971b, Jann 1988]
- L-arginine -> D-arginine (100% activity); Pseudomonas taetrolens, Pseudomonas taetrolens NBRC 3460 [Matsui 2010]
- L-Citrulline -> D-Citrulline; Pseudomonas graveolens [Yorifuji 1971a]
- L-Citrulline -> D-Citrulline (13% of the activity relative to L-Arg); Pseudomonas graveolens [Soda 1976]
- L-Ethionine -> D-Ethionine; Pseudomonas graveolens [Yorifuji 1971a]
- L-Ethionine -> D-Ethionine (13% of the activity relative to L-Arg); Pseudomonas graveolens [Soda 1976]
- L-Glu -> D-Glu; Pseudomonas graveolens [Yorifuji 1971a]
- L-Glu -> D-Glu (7% of the activity relative to L-Arg); Pseudomonas graveolens [Soda 1976]
- L-Homoarginine -> D-Homoarginine; Pseudomonas graveolens [Yorifuji 1971a]
- L-Homoarginine -> D-Homoarginine (25% of the activity relative to L-Arg); Pseudomonas graveolens [Soda 1976]
- L-Homocitrulline -> D-Homocitrulline; Pseudomonas graveolens [Yorifuji 1971a]
- L-Homocitrulline -> D-Homocitrulline (12% of the activity relative to L-Arg); Pseudomonas graveolens [Soda 1976]
- L-Lys -> D-Lys; Pseudomonas graveolens [Yorifuji 1971a]
- L-Lys -> D-Lys (110% of the activity relative to L-Arg); Pseudomonas graveolens [Soda 1976]
- L-lysine -> D-lysine (104% activity compared to L-arginine); Pseudomonas taetrolens [Matsui 2010]
- L-Met -> D-Met; Pseudomonas graveolens [Yorifuji 1971a]
- L-Met -> D-Met (4% of the activity relative to L-Arg); Pseudomonas graveolens [Soda 1976]
- L-Orn -> D-Orn; Pseudomonas graveolens [Yorifuji 1971a]
- L-Ornithine -> D-Ornithine (44% activity compared to L-arginine); Pseudomonas taetrolens, Pseudomonas taetrolens NBRC 3460 [Matsui 2010]
- L-Theanine -> D-Theanine; Pseudomonas graveolens [Yorifuji 1971a]
- N5-Acetyl-L-Orn -> N4-Acetyl-L-Orn; Pseudomonas graveolens [Yorifuji 1971a]
- N6-Acetyl-L-Lys -> N6-AcetylD-Lys; Pseudomonas graveolens [Yorifuji 1971a]

Cofactors:
- pyridoxal 5'-phosphate (Km: 0.0004 mM); Pseudomonas graveolens [Yorifuji 1971a]
- pyridoxal 5'-phosphate (contains 1 mol of firmly bound pyridoxal 5'-phosphate per 42000 g of protein); Pseudomonas graveolens [Yorifuji 1969, Soda 1976, Yorifuji 1971a]
- pyridoxal 5'-phosphate (contains 4 mol of pyridoxal 5'-phosphate per mol of enzyme); Pseudomonas graveolens [Adams 1972, Yorifuji 1971a]
- pyridoxal 5'-phosphate (dependent on); Pseudomonas taetrolens [Matsui 2010]
- pyridoxal 5'-phosphate (slighly increases activity); Pseudomonas graveolens [Soda 1967]

Inhibitors (-):
- D-Orn; Pseudomonas graveolens [Soda 1976]
- D-Orn (inactivated by preliminary incubation at pH 10.0. The inactivation is prevented and the inactivated enzyme is reactivated by addition of pyruvate or oxaloacetate); Pseudomonas graveolens [Yorifuji 1971b]
- DL-Penicillamine; Pseudomonas graveolens [Yorifuji 1971a]
- hydroxylamine; Pseudomonas graveolens [Soda 1976, Yorifuji 1971a]
- L-2,4-diaminobutyrate; Pseudomonas graveolens [Yorifuji 1971b]
- L-Orn (inactivated by preliminary incubation at pH 10.0. The inactivation is prevented and the inactivated enzyme is reactivated by addition of pyruvate or oxaloacetate); Pseudomonas graveolens [Yorifuji 1971b]
- N4-Acetyl-L-Orn (inactivated by preliminary incubation at pH 10.0. The inactivation is prevented and the inactivated enzyme is reactivated by addition of pyruvate or oxaloacetate); Pseudomonas graveolens [Yorifuji 1971b]

KM:
- 0.0004 mM for pyridoxal 5'-phosphate (cofactor pyridoxal 5'-phosphate); Pseudomonas graveolens [Soda 1976, Yorifuji 1971a]
- 1 mM for D-Arg; Pseudomonas graveolens [Soda 1976, Yorifuji 1971a]
- 1 mM for D-arginine (mutant enzyme C74A/C73A, in 0.6 M CHES-NaOH buffer (pH 10.0). 0.1 mM pyridoxal 5'-phosphate, at 37°C); Pseudomonas taetrolens [Matsui 2010]
- 1 mM for L-arginine (mutant enzyme C74A/C73A, in 0.6 M CHES-NaOH buffer (pH 10.0). 0.1 mM pyridoxal 5'-phosphate, at 37°C); Pseudomonas taetrolens [Matsui 2010]
- 1.2 mM for D-arginine (wild type enzyme, in 0.6 M CHES-NaOH buffer (pH 10.0). 0.1 mM pyridoxal 5'-phosphate, at 37°C); Pseudomonas taetrolens [Matsui 2010]
- 1.2 mM for L-arginine (wild type enzyme, in 0.6 M CHES-NaOH buffer (pH 10.0). 0.1 mM pyridoxal 5'-phosphate, at 37°C); Pseudomonas taetrolens [Matsui 2010]
- 1.8 mM for D-Lysine (mutant enzyme C74A/C73A, in 0.6 M CHES-NaOH buffer (pH 10.0). 0.1 mM pyridoxal 5'-phosphate, at 37°C); Pseudomonas taetrolens [Matsui 2010]
- 1.8 mM for L-lysine (mutant enzyme C74A/C73A, in 0.6 M CHES-NaOH buffer (pH 10.0). 0.1 mM pyridoxal 5'-phosphate, at 37°C); Pseudomonas taetrolens [Matsui 2010]
- 15 mM for D-alanine (wild type enzyme, in 0.6 M CHES-NaOH buffer (pH 10.0). 0.1 mM pyridoxal 5'-phosphate, at 37°C); Pseudomonas taetrolens [Matsui 2010]
- 15.7 mM for L-alanine (wild type enzyme, in 0.6 M CHES-NaOH buffer (pH 10.0). 0.1 mM pyridoxal 5'-phosphate, at 37°C); Pseudomonas taetrolens [Matsui 2010]
- 2.4 mM for D-Lysine (wild type enzyme, in 0.6 M CHES-NaOH buffer (pH 10.0). 0.1 mM pyridoxal 5'-phosphate, at 37°C); Pseudomonas taetrolens [Matsui 2010]
- 2.4 mM for L-lysine (wild type enzyme, in 0.6 M CHES-NaOH buffer (pH 10.0). 0.1 mM pyridoxal 5'-phosphate, at 37°C); Pseudomonas taetrolens [Matsui 2010]
- 3 mM for L-ornithine (mutant enzyme C74A/C73A, in 0.6 M CHES-NaOH buffer (pH 10.0). 0.1 mM pyridoxal 5'-phosphate, at 37°C); Pseudomonas taetrolens [Matsui 2010]
- 3.1 mM for D-ornithine (mutant enzyme C74A/C73A, in 0.6 M CHES-NaOH buffer (pH 10.0). 0.1 mM pyridoxal 5'-phosphate, at 37°C); Pseudomonas taetrolens [Matsui 2010]
- 3.6 mM for D-ornithine (wild type enzyme, in 0.6 M CHES-NaOH buffer (pH 10.0). 0.1 mM pyridoxal 5'-phosphate, at 37°C); Pseudomonas taetrolens [Matsui 2010]
- 3.7 mM for L-ornithine (wild type enzyme, in 0.6 M CHES-NaOH buffer (pH 10.0). 0.1 mM pyridoxal 5'-phosphate, at 37°C); Pseudomonas taetrolens [Matsui 2010]
- 8.4 mM for L-alanine (mutant enzyme C74A/C73A ,in 0.6 M CHES-NaOH buffer (pH 10.0). 0.1 mM pyridoxal 5'-phosphate, at 37°C); Pseudomonas taetrolens [Matsui 2010]
- 8.8 mM for D-alanine (mutant enzyme C74A/C73A, in 0.6 M CHES-NaOH buffer (pH 10.0). 0.1 mM pyridoxal 5'-phosphate, at 37°C); Pseudomonas taetrolens [Matsui 2010]

kcat:
- 104 s-1 for D-Lysine (wild type enzyme, in 0.6 M CHES-NaOH buffer (pH 10.0). 0.1 mM pyridoxal 5'-phosphate, at 37°C); Pseudomonas taetrolens [Matsui 2010]
- 109 s-1 for L-lysine (wild type enzyme, in 0.6 M CHES-NaOH buffer (pH 10.0). 0.1 mM pyridoxal 5'-phosphate, at 37°C); Pseudomonas taetrolens [Matsui 2010]
- 119 s-1 for D-arginine (wild type enzyme, in 0.6 M CHES-NaOH buffer (pH 10.0). 0.1 mM pyridoxal 5'-phosphate, at 37°C); Pseudomonas taetrolens [Matsui 2010]
- 119 s-1 for L-arginine (wild type enzyme, in 0.6 M CHES-NaOH buffer (pH 10.0). 0.1 mM pyridoxal 5'-phosphate, at 37°C); Pseudomonas taetrolens [Matsui 2010]
- 2.4 s-1 for L-alanine (wild type enzyme, in 0.6 M CHES-NaOH buffer (pH 10.0). 0.1 mM pyridoxal 5'-phosphate, at 37°C); Pseudomonas taetrolens [Matsui 2010]
- 2.6 s-1 for D-alanine (wild type enzyme, in 0.6 M CHES-NaOH buffer (pH 10.0). 0.1 mM pyridoxal 5'-phosphate, at 37°C); Pseudomonas taetrolens [Matsui 2010]
- 6.3 s-1 for L-alanine (mutant enzyme C74A/C73A, in 0.6 M CHES-NaOH buffer (pH 10.0). 0.1 mM pyridoxal 5'-phosphate, at 37°C); Pseudomonas taetrolens [Matsui 2010]
- 6.8 s-1 for D-alanine (mutant enzyme C74A/C73A, in 0.6 M CHES-NaOH buffer (pH 10.0). 0.1 mM pyridoxal 5'-phosphate, at 37°C); Pseudomonas taetrolens [Matsui 2010]
- 67.5 s-1 for D-ornithine (mutant enzyme C74A/C73A, in 0.6 M CHES-NaOH buffer (pH 10.0). 0.1 mM pyridoxal 5'-phosphate, at 37°C); Pseudomonas taetrolens [Matsui 2010]
- 68.8 s-1 for L-ornithine (mutant enzyme C74A/C73A, in 0.6 M CHES-NaOH buffer (pH 10.0). 0.1 mM pyridoxal 5'-phosphate, at 37°C); Pseudomonas taetrolens [Matsui 2010]
- 81.7 s-1 for D-Lysine (mutant enzyme C74A/C73A, in 0.6 M CHES-NaOH buffer (pH 10.0). 0.1 mM pyridoxal 5'-phosphate, at 37°C); Pseudomonas taetrolens [Matsui 2010]
- 83.3 s-1 for D-ornithine (wild type enzyme, in 0.6 M CHES-NaOH buffer (pH 10.0). 0.1 mM pyridoxal 5'-phosphate, at 37°C); Pseudomonas taetrolens [Matsui 2010]
- 84.9 s-1 for L-lysine (mutant enzyme C74A/C73A, in 0.6 M CHES-NaOH buffer (pH 10.0). 0.1 mM pyridoxal 5'-phosphate, at 37°C); Pseudomonas taetrolens [Matsui 2010]
- 87.7 s-1 for L-ornithine (wild type enzyme, in 0.6 M CHES-NaOH buffer (pH 10.0). 0.1 mM pyridoxal 5'-phosphate, at 37°C); Pseudomonas taetrolens [Matsui 2010]
- 93.5 s-1 for L-arginine (mutant enzyme C74A/C73A, in 0.6 M CHES-NaOH buffer (pH 10.0). 0.1 mM pyridoxal 5'-phosphate, at 37°C); Pseudomonas taetrolens [Matsui 2010]
- 94.6 s-1 for D-arginine (mutant enzyme C74A/C73A, in 0.6 M CHES-NaOH buffer (pH 10.0). 0.1 mM pyridoxal 5'-phosphate, at 37°C); Pseudomonas taetrolens [Matsui 2010]

kcat/KM:
- 0.15 mM-1 s-1 for L-alanine (wild type enzyme, in 0.6 M CHES-NaOH buffer (pH 10.0). 0.1 mM pyridoxal 5'-phosphate, at 37°C); Pseudomonas taetrolens [Matsui 2010]
- 0.17 mM-1 s-1 for D-alanine (wild type enzyme,in 0.6 M CHES-NaOH buffer (pH 10.0), 0.1 mM pyridoxal 5'-phosphate, at 37°C); Pseudomonas taetrolens [Matsui 2010]
- 0.74 mM-1 s-1 for L-alanine (mutant enzyme C74A/C73A, in 0.6 M CHES-NaOH buffer (pH 10.0), 0.1 mM pyridoxal 5'-phosphate, at 37°C); Pseudomonas taetrolens [Matsui 2010]
- 0.77 mM-1 s-1 for D-alanine (mutant enzyme C74A/C73A, in 0.6 M CHES-NaOH buffer (pH 10.0), 0.1 mM pyridoxal 5'-phosphate, at 37°C); Pseudomonas taetrolens [Matsui 2010]
- 101 mM-1 s-1 for L-arginine (wild type enzyme, in 0.6 M CHES-NaOH buffer (pH 10.0), 0.1 mM pyridoxal 5'-phosphate, at 37°C); Pseudomonas taetrolens [Matsui 2010]
- 22.1 mM-1 s-1 for D-ornithine (mutant enzyme C74A/C73A, in 0.6 M CHES-NaOH buffer (pH 10.0), 0.1 mM pyridoxal 5'-phosphate, at 37°C); Pseudomonas taetrolens [Matsui 2010]
- 22.9 mM-1 s-1 for L-ornithine (mutant enzyme C74A/C73A, in 0.6 M CHES-NaOH buffer (pH 10.0), 0.1 mM pyridoxal 5'-phosphate, at 37°C); Pseudomonas taetrolens [Matsui 2010]
- 23 mM-1 s-1 for D-ornithine (wild type enzyme, in 0.6 M CHES-NaOH buffer (pH 10.0), 0.1 mM pyridoxal 5'-phosphate, at 37°C); Pseudomonas taetrolens [Matsui 2010]
- 23.4 mM-1 s-1 for L-ornithine (wild type enzyme, in 0.6 M CHES-NaOH buffer (pH 10.0), 0.1 mM pyridoxal 5'-phosphate, at 37°C); Pseudomonas taetrolens [Matsui 2010]
- 43.7 mM-1 s-1 for D-Lysine (wild type enzyme, in 0.6 M CHES-NaOH buffer (pH 10.0), 0.1 mM pyridoxal 5'-phosphate, at 37°C); Pseudomonas taetrolens [Matsui 2010]
- 45.1 mM-1 s-1 for D-Lysine (mutant enzyme C74A/C73A, in 0.6 M CHES-NaOH buffer (pH 10.0), 0.1 mM pyridoxal 5'-phosphate, at 37°C); Pseudomonas taetrolens [Matsui 2010]
- 46.2 mM-1 s-1 for L-lysine (wild type enzyme, in 0.6 M CHES-NaOH buffer (pH 10.0), 0.1 mM pyridoxal 5'-phosphate, at 37°C); Pseudomonas taetrolens [Matsui 2010]
- 47.4 mM-1 s-1 for L-lysine (mutant enzyme C74A/C73A, in 0.6 M CHES-NaOH buffer (pH 10.0), 0.1 mM pyridoxal 5'-phosphate, at 37°C); Pseudomonas taetrolens [Matsui 2010]
- 92.6 mM-1 s-1 for L-arginine (mutant enzyme C74A/C73A, in 0.6 M CHES-NaOH buffer (pH 10.0), 0.1 mM pyridoxal 5'-phosphate, at 37°C); Pseudomonas taetrolens [Matsui 2010]
- 94.6 mM-1 s-1 for D-arginine (mutant enzyme C74A/C73A, in 0.6 M CHES-NaOH buffer (pH 10.0), 0.1 mM pyridoxal 5'-phosphate, at 37°C); Pseudomonas taetrolens [Matsui 2010]
- 96 mM-1 s-1 for D-arginine (wild type enzyme, in 0.6 M CHES-NaOH buffer (pH 10.0), 0.1 mM pyridoxal 5'-phosphate, at 37°C); Pseudomonas taetrolens [Matsui 2010]

Specific activity:
- 10.5 µmol/min/mg (periplasmic arginine racemase activity, mutant enzyme C74A/C73A, in 0.6 M CHES-NaOH buffer (pH 10.0). 0.1 mM pyridoxal 5'-phosphate, at 37°C); Pseudomonas taetrolens [Matsui 2010]
- 1250 µmol/min/mg; Pseudomonas graveolens [Yorifuji 1969, Soda 1976]
- 70.2 µmol/min/mg (periplasmic arginine racemase activity, wild type enzyme, in 0.6 M CHES-NaOH buffer (pH 10.0). 0.1 mM pyridoxal 5'-phosphate, at 37°C); Pseudomonas taetrolens [Matsui 2010]

Localisation:
- cytoplasm (an about 30times higher activity of ArgR is detected in the periplasm compared to that in the cytoplasm); Pseudomonas taetrolens [Matsui 2010]
- periplasm (an about 30times higher activity of ArgR is detected in the periplasm compared to that in the cytoplasm); Pseudomonas taetrolens [Matsui 2010]

Variants:
- C47A/C73A (the mutant displays about 7fold reduced specific activity compared to the wild type enzyme. The relative activities of C47A/C73AArgR for L-arginine, L-lysine, L-ornithine, D-arginine, D-lysine, and D-ornithine correspond well to those of wild type ArgR, but the relative activities for L-alanine and D-alanine increase to 25 and 26%, respectively); Pseudomonas taetrolens [Matsui 2010]

Subunits:
- homodimer (2 * 42000); Pseudomonas taetrolens [Matsui 2010]

Molecular weight:
- 167000 Da (sedimentation equilibrium method); Pseudomonas graveolens [Yorifuji 1969, Soda 1976, Yorifuji 1971a]
- 42000 Da (2 * 42000); Pseudomonas taetrolens [Matsui 2010]

pH optimum:
- 10-10.6; Pseudomonas graveolens [Soda 1976]
- 11 (transamination); Pseudomonas graveolens [Yorifuji 1971a]
- 7-10 (theanine); Pseudomonas graveolens [Yorifuji 1971a]
- 7.5-10.6 (L-Lys); Pseudomonas graveolens [Yorifuji 1971a]
- 7.5-8.5 (Orn); Pseudomonas graveolens [Yorifuji 1971a]
- 9-10.6 (D-Arg); Pseudomonas graveolens [Yorifuji 1971a]

Stability:
- pyridoxal 5'-phosphate slighly increases stability; Pseudomonas graveolens [Soda 1967]
- the disulfide bond of ArgR is essential for ArgR to fold; Pseudomonas taetrolens [Matsui 2010]

Storage:
- 3-7°C, as a suspension in 0.02 M potassium phosphate buffer, pH 7.3, containing 0.1 mM pyridoxal 5'-phosphate and 60% saturated ammonium sulfate, stable for 6 months; Pseudomonas graveolens [Soda 1976]

Cloning:
- expressed in Escherichia coli BL21(DE3) cells; Pseudomonas taetrolens [Matsui 2010]

Names used:
- arginine racemase; Pseudomonas aeruginosa [Li 2009]
- ArgR; Pseudomonas taetrolens [Matsui 2010]

References:
[Adams 1972] Adams, E. Amino acid racemases and epimerases (1972), The Enzymes, 3rd Ed. (Boyer, P. D. , ed. ), 6, 479-507.
[Soda 1967] Soda, K.; Yorifuji, T.; Ogata, K. Occurence of arginine racemase in bacterial extract (1967), Biochim. Biophys. Acta, 146, 606-608.
[Yorifuji 1969] Yorifuji, T.; Ogata, K. Crystalline arginine racemase (1969), Biochem. Biophys. Res. Commun., 34, 760-764.
[Soda 1976] Soda, K.; Yorifuji, T.; Ogata, K. Arginine racemase (Pseudomonas graveolens) (1976), Methods Enzymol., 17A, 341-345.
[Yorifuji 1971a] Yorifuji, T.; Ogata, K. Arginine racemase of Pseudomonas graveolens. I. Purification, crystallization, and properties (1971), J. Biol. Chem., 246, 5085-5092.
[Yorifuji 1971b] Yorifuji, T. Arginine racemase of Pseudomonas graveolens. II. Racemization and transamination of ornithine catalyzed by arginine racemase (1971), J. Biol. Chem., 246, 5093-5101.
[Jann 1988] Jann, A.; Matsumoto, H.; Haas, D. The fourth arginine catabolic pathway of Pseudomonas aeruginosa [published erratum appears in J Gen Microbiol 1988 Sep;134(Pt 9):2633] (1988), J. Gen. Microbiol., 134, 1043-1053.
[Li 2009] Li, C.; Lu, C.D. Arginine racemization by coupled catabolic and anabolic dehydrogenases (2009), Proc. Natl. Acad. Sci. USA, 106, 906-911.
[Matsui 2010] Matsui, D.; Oikawa, T. Detection and function of the intramolecular disulfide bond in arginine racemase: an enzyme with broad substrate specificity (2010), Chem. Biodivers., 7, 1591-1602.